# CALD1
Type: protein
Organism: Homo sapiens
Identifier: Q05682
Protein name: Caldesmon

Curated causal relations that act on it:
1. CAMK2A (Calcium/calmodulin-dependent protein kinase type II subunit alpha) down-regulates CALD1 by phosphorylation at Ser643 (CFTPKGSsLKIEERA), Ser656 (RAEFLNKsVQKSSGV).
  Evidence (PMID 2170388; Homo sapiens, smooth muscle): Smooth muscle caldesmon was phosphorylated by smooth muscle calmodulin-dependent protein kinase. Ii
2. CDK5 (Cyclin-dependent kinase 5) destabilizes CALD1 by phosphorylation at Ser789 (QSVDKVTsPTKV).
  Evidence (PMID 21791703; Homo sapiens): Together, these data demonstrate that phosphorylation of caldesmon on Ser527 by Cdk5 serves to down regulate its stability.
3. ERK1/2 (protein family: MAPK3, MAPK1) down-regulates CALD1 by phosphorylation.
  Evidence (PMID 10514499; Homo sapiens, smooth muscle; inferred from 70% family members): Extracellular signal-regulated kinases (erks) phosphorylate the high molecular mass isoform of the actin-binding protein caldesmon (h-cad) at two sites (ser(759) and ser(789)) during smooth muscle stimulation. Nmr spectroscopy shows that the actin binding properties of the minimal inhibitory region of caldesmon, residues 750-779, alter upon map kinase phosphorylation of ser-759, a residue not involved in actin binding. This phosphorylation leads to markedly diminished actin affinity as a result of the loss of interaction at one of the two sites that bind to f-actin.
4. Gbeta (protein family: GNB5, GNB3, GNB1, GNB2, GNB4) down-regulates CALD1 by phosphorylation.
  Evidence (PMID 10514499; Homo sapiens, smooth muscle; inferred from 70% family members): Extracellular signal-regulated kinases (erks) phosphorylate the high molecular mass isoform of the actin-binding protein caldesmon (h-cad) at two sites (ser(759) and ser(789)) during smooth muscle stimulation. Nmr spectroscopy shows that the actin binding properties of the minimal inhibitory region of caldesmon, residues 750-779, alter upon map kinase phosphorylation of ser-759, a residue not involved in actin binding. This phosphorylation leads to markedly diminished actin affinity as a result of the loss of interaction at one of the two sites that bind to f-actin.
5. MAPK1 (Mitogen-activated protein kinase 1) down-regulates CALD1 by phosphorylation at Ser789 (QSVDKVTsPTKV), Ser759 (KTPDGNKsPAPKPSD).
  Evidence (PMID 10514499; Homo sapiens, smooth muscle): Extracellular signal-regulated kinases (erks) phosphorylate the high molecular mass isoform of the actin-binding protein caldesmon (h-cad) at two sites (ser(759) and ser(789)) during smooth muscle stimulation. Nmr spectroscopy shows that the actin binding properties of the minimal inhibitory region of caldesmon, residues 750-779, alter upon map kinase phosphorylation of ser-759, a residue not involved in actin binding. This phosphorylation leads to markedly diminished actin affinity as a result of the loss of interaction at one of the two sites that bind to f-actin.
6. MAPK3 (Mitogen-activated protein kinase 3) down-regulates CALD1 by phosphorylation at Ser759 (KTPDGNKsPAPKPSD), Ser789 (QSVDKVTsPTKV).
  Evidence (PMID 10514499; Homo sapiens, smooth muscle): Extracellular signal-regulated kinases (erks) phosphorylate the high molecular mass isoform of the actin-binding protein caldesmon (h-cad) at two sites (ser(759) and ser(789)) during smooth muscle stimulation. Nmr spectroscopy shows that the actin binding properties of the minimal inhibitory region of caldesmon, residues 750-779, alter upon map kinase phosphorylation of ser-759, a residue not involved in actin binding. This phosphorylation leads to markedly diminished actin affinity as a result of the loss of interaction at one of the two sites that bind to f-actin.
  Evidence (PMID 11983427; Homo sapiens, muscle, smooth muscle): The actin binding properties of the minimal inhibitory region of caldesmon, residues 750-779, alter upon map kinase phosphorylation of ser-759. This phosphorylation leads to markedly diminished actin affinity.
7. MYLK (Myosin light chain kinase, smooth muscle) down-regulates CALD1 by phosphorylation at Ser744 (GLKVGVSsRINEWLT).
  Evidence (PMID 20536391; Homo sapiens): Phosphorylation of caldesmon by myosin light chain kinase increases its binding affinity for phosphorylated myosin filaments.
8. PAK3 (Serine/threonine-protein kinase PAK 3) down-regulates CALD1 by phosphorylation at Ser714 (EGVRNIKsMWEKGNV), Ser744 (GLKVGVSsRINEWLT).
  Evidence (PMID 20858431; Homo sapiens, muscle, smooth muscle): We investigated the effects of phosphorylation by p(21)-activated kinase 3 (pak) and calmodulin on the 22 kda c-terminal fragment of caldesmon (cad22). We substituted the major pak sites, ser-672 and ser-702, with either alanine or aspartic acid to mimic nonphosphorylated and constitutively phosphorylated states of caldesmon, respectively. Phosphorylation at these sites weakened ca(2+)-calmodulin binding further and reduced the inhibitory activity of cad22 in the absence of ca(2+)-calmodulin.
9. PRKCA (Protein kinase C alpha type) down-regulates CALD1 by phosphorylation at Ser677 (AIVSKIDsRLEQYTS), Ser643 (CFTPKGSsLKIEERA), Ser656 (RAEFLNKsVQKSSGV).
  Evidence (PMID 8182108; Homo sapiens, muscle, smooth muscle): Phosphorylation of both intact caldesmon and of its c-terminal fragment (658c), containing residues 658-756, significantly decreased their ability to inhibit acto-heavy meromyosin atpase.